# EnvR regulon

Organism: Escherichia coli K-12 MG1655
Source: RegulonDB 14.5
Regulator type: transcription factor
Targets: 2 genes (0 activated, 2 repressed, 0 both)
Site symmetry: inverted-repeat
Sequences: binding site in capitals, flanks in lower case

EnvR, also known as AcrS, represses the transcription of genes encoding a drug efflux pump that has a role in resistance to antibiotics. This protein is homologous to some other proteins, such as MtrR of Neisseria gonorrhoeae, TcmR of Streptomyces glaucescens, JadR2 from Streptomyces venezuelae, and AcrR from Escherichia coli. All of these proteins, including EnvR, have a helix-turn-helix motif close to the N terminus EnvR recognizes and binds a 24-bp palindromic DNA sequence. The same sequence is also recognized by the transcriptional repressor AcrR envR is adjacent and divergent in the genome to acrEF, an operon that encodes another drug efflux pump; however, it is not regulated or is only lightly affected by EnvR. Both of these transcription units appears to be repressed by HNS. Based on wide-scale analyses, the conservation of the TetR-family transcriptional regulators (TFTRs) across two genera, Escherichia and Salmonella, were analyzed and compared on three levels: genus, species, and strain.

Regulated transcription units and genes:
- acrAB (promoter acrAp, sigma70): acrA, multidrug efflux pump membrane fusion lipoprotein AcrA; acrB, multidrug efflux pump RND permease AcrB
    repressor, site gcgttagattTACATACATTTGTGAATGTATGTAccatagcacg at -22.5 from the transcription start; strong evidence (automated inference based on similarity to consensus sequences; binding of purified proteins; gene expression analysis). PMID 18567659, 11321589

Encoded by: envR
Also called: YhdK; AcrS; EnvR
Active forms: EnvR
